MNXR204638: reaction in the MetaNetX namespace

Reaction: Donepezil Metabolite M9 (MNXM1560601) [side 1] = Donepezil Metabolite M9 (MNXM1560601) [side 2]
Mass and charge balanced. Transport between compartments.
Compounds:
- Donepezil Metabolite M9 (MNXM1560601; vmhM:dnpz_m9), C22H26NO3, charge 1, SMILES O=C1C2=CC(O)=C(O)C=C2CC1CC1CC[NH+](CC2=CC=CC=C2)CC1

The same reaction in each source database:
- VMH DNPZ_M9te: Donepezil Metabolite M9 [cytosol] => Donepezil Metabolite M9 [extracellular]
- VMH DNPZ_M9tepp: Donepezil Metabolite M9 [cytosol] => Donepezil Metabolite M9 [periplasm]
- VMH DNPZ_M9tex: Donepezil Metabolite M9 [extracellular] => Donepezil Metabolite M9 [periplasm]
